Reaction: L-Alanine methyl ester <-> D-Alanine methyl ester (SABIO-RK)
MetaNetX Reaction: MNXR130199

Treponema denticola: alanine racemase (EC 5.1.1.1).
  L-Alanine methyl ester => D-Alanine methyl ester; rate law Michaelis-Menten; recombinant; pH 7.4, 25 °C; concentration(unknown compound) 6e-06 M, Km(L-Alanine methyl ester) 0.031 ± 0.003 M, kcat 0.237 ± 0.007 s^-1